Pseudoautosomal region 2
Organism: Homo sapiens
Source: HGNC, mainclass

Members (4):
- IL9R, SPRY3, VAMP7, WASH6P